Enzyme: CDKL5
Organism: Homo sapiens
Modification: phosphorylation
Protein name: Cyclin-dependent kinase-like 5

Substrates and sites (the sources may list a subunit or partner of the modifying enzyme):
1. AMPH: Ser293 [RLIMS-P, SIGNOR; PMID 23651931]
2. CDKL5: Thr169 [KEA, PhosphoSite, SIGNOR; PMID 16935860]; Tyr171 [HPRD, KEA, PhosphoSite, SIGNOR; PMID 18691976, 16935860]
3. CEP131: Ser35 [PhosphoSite]
4. DLG5: Ser1115 [PhosphoSite]
5. LRRC4C: Ser631 [PhosphoSite, SIGNOR, Sparser; PMID 22922712]
6. MAP1S: Ser900 [PhosphoSite, Sparser; PMID 30266825]
7. SOX9: Ser199 [REACH, SIGNOR, Sparser; PMID 32317630]